WIPF1 (WAS/WASL interacting protein family, member 1)
Signalling relations curated in SPIKE. Organism: Homo sapiens.

Upstream: PRKCQ inhibits (-) WIPF1 by phosphorylation [Sasahara 2002, PMID 12504004]
Upstream: MYC inhibits (-) WIPF1 by transcription regulation. MYC putative target genes [Zeller 2006, PMID 17093053]
Interacts with: CRKL [PMID 12504004]; ACTC1 (IP) [PMID 16189514]; WAS (IP) [PMID 9405671, 16189514]; FYN [PMID 17474147]; WASL (IP) [PMID 16582881]; HCK (IP) [PMID 16189514]; SLK [PMID 17474147]; GAS7 (IP) [PMID 16713569]; NCK1 (IP) [PMID 12620186, 16189514]; WBP4 [PMID 16055720]; ZAP70 [PMID 12504004]; CTTN (Y2H) [PMID 12620186, 17145710]; GRB2 (Y2H) [PMID 20936779]